Reaction: Gly Gln + ADP + phosphate = glycine + L-glutamine + ATP
Not balanced or not checked.
Compounds:
- Gly Gln (MNXM1370108; biggM:gly_gln__L)
- ADP (MNXM40333; chebi:456216), C10H12N5O10P2, charge -3, SMILES NC1=NC=NC2=C1N=CN2[C@@H]1O[C@H](COP(=O)([O-])OP(=O)([O-])[O-])[C@@H](O)[C@H]1O
- phosphate (MNXM9; chebi:43474), HO4P, charge -2, SMILES [H]OP(=O)([O-])[O-]
- glycine (MNXM29; chebi:57305), C2H5NO2, charge 0, SMILES [NH3+]CC(=O)[O-]
- L-glutamine (MNXM37; chebi:58359), C5H10N2O3, charge 0, SMILES NC(=O)CC[C@H]([NH3+])C(=O)[O-]
- ATP (MNXM3; chebi:30616), C10H12N5O13P3, charge -4, SMILES NC1=NC=NC2=C1N=CN2[C@@H]1O[C@H](COP(=O)([O-])OP(=O)([O-])OP(=O)([O-])[O-])[C@@H](O)[C@H]1O

The same reaction in each source database:
- BiGG: ADP C10H12N5O10P2 + H+ + Phosphate + Gly Gln C7H13N3O4 = ATP C10H12N5O13P3 + L-Glutamine + Glycine

Names: L amino acid ligase gly gln

Source identifiers: BiGG LAAL35
MetaNetX MNXR195486
